Target: MYH1
Organism: Homo sapiens
Identifier: P12882
Protein name: Myosin-1

Regulation collected from pathway and interaction resources:
- Signalling regulators without a cited paper, each inhibits MYH1: CALD1 [Wang]
- Signalling regulators without a cited paper, each activates MYH1: CDC42BPA, DNAH8, IL15, PPP1R12A, ROCK1, ROCK2, S100A4 [Wang]
- SRF (Serum response factor) induces transcription of MYH1 [NTNU.Curated; PMID 14970199, 18805960, 9529161]
- MEF2C (Myocyte-specific enhancer factor 2C) induces transcription of MYH1 [Pavlidis2021, SIGNOR; PMID 15728583, 17210568]
- MEF2A (Myocyte-specific enhancer factor 2A) induces transcription of MYH1 [SIGNOR; PMID 15728583]
- MEF2D (Myocyte-specific enhancer factor 2D) induces transcription of MYH1 [SIGNOR; PMID 15728583]
- POU2F1 (POU domain, class 2, transcription factor 1) induces transcription of MYH1 [SIGNOR; PMID 15728583]
- hsa-miR-23a-3p targets the mRNA of MYH1 [miRTarBase; PMID 22771720]
- Binding partners, no direction known: STAU1 [HPRD, InnateDB; PMID 15121898, 16049941]

Intercellular roles and location: intracellular